Organism: Arabidopsis thaliana
Source: AraCyc 15.0

Steps:
1. stachyose + galactinol => verbascose + myo-inositol (EC 2.4.1)
   enzyme: verbascose synthase, encoded by SIP1 (AT5G40390.1); evidence: experimental
2. verbascose + galactinol => ajugose + myo-inositol (EC 2.4.1)
   no enzyme is linked to this step in the database

Genes (1): SIP1

Pathway name: ajugose biosynthesis I (galactinol-dependent)

Identifier: PWY-5342
Synonyms: verbascose biosynthesis I (galactinol-dependent); verbascose biosynthesis (galactinol-dependent)
Pathway class: Oligosaccharide Biosynthesis
Linked pathways: stachyose -> stachyose biosynthesis
Evidence: experimental
References: PMID 11675396, 12244450

Summary:
General Information:

Verbascose and ajugose are two members of the so-called 'raffinose series' of sucrosyl oligosaccharides (also known as raffinose family oligosaccharides, RFOs). Sucrosyl oligosaccharides represent a large portion of primary oligosaccharides in plants (defined as oligosaccharides synthesized by the action of a glycosyl transferase that mediates the transfer of a glycopyranosyl residue to either the glucopyranosyl or fructofuranosyl moiety of sucrose. They are differentiated from secondary oligosaccharides which are generated by the hydrolysis of higher oligosaccharides, polysaccharides or heterosides. For review, see ). Members of the raffinose series occur at least in traces in each plant family; it is one of the most widespread sucrosyl oligosaccharide series in flowering plants and might even be ubiquitous (see for review). This series comprises raffinose, stachyose, verbascose,ajugose as well as several other compounds with a higher degree of polymerization (DP; the highest is a nonasaccharide; none of these higher-DP oligosaccharides in the series have not yet been named). The sugars of this series consist of α1,6-linked chains of D-galactose attached to the 6-glucosyl position of sucrose. They are synthesized in leaves, roots and tubers. Raffinose and stachyose are the two most commonly found oligosaccharides of this series (see stachyose biosynthesis). However, higher RFOs with DP are also found in certain species such as the frost-hardy Ajuga reptans, in which both short-chain and long-chain RFOs are present and have been speculated to act as antifreeze or antisalt agents [PMID 12232288, 12228647, 12223871, 10758476]. The biosynthesis of higher-DP RFOs appears to occurs via two routes: one is dependent on galactinol, and requires enzymes similar to that of the stachyose biosynthesis pathway (this pathway), the other does not appear to require galactinol.

Enzymes of the pathway:

A single enzyme has been described that can catalyze both polymerization steps of this pathway. This enzyme, galactinol:raffinose galactosyltransferase, catalyzes the chain elongation of RFOs by transferring the α-galactosyl residue of galactinol to RFO molecules. The enzyme appears to be primarily a stachyose synthase catalyzing the galactosylation of raffinose into stachyose. However, it was shown to also use stachyose and verbascose as substrates.

Comment for AraCyc:

Although the presence of verbascose has been confirmed in Arabidopsis, that of ajugose remains uncertain.
